Automatic matches of the figure's words to Homo sapiens gene names (unchecked): ITCH, TRAF2, HECTD3, BID, BAX, APAF1, USP8, USP2, FADD, RIPK1, MKRN1, PAF1

Caption: Modulatory mechanisms of TRAIL extrinsic signaling pathway by E3 ligases and deubiquitinases. TRAIL-induced apoptosis is executed by the death receptor-mediate extrinsic pathway and mitochondria-mediated intrinsic pathway through activation of effector caspases. Binding of TRAIL to death receptors triggers the formation of DISC by recruiting FADD and caspase-8. Various E3 ubiquitin ligases and deubiquitinases (DUBs) modulate the expression and function of proteins involved in the extrinsic signaling pathway.
Paper: E3 ubiquitin ligases and deubiquitinases as modulators of TRAIL-mediated extrinsic apoptotic signaling pathway. Seon Min Woo, et al. BMB Rep. 2019 Feb;52(2):119-126. PMC6443324, Fig. 2
Pathway figure: Modulatory mechanisms of TRAIL extrinsic signaling pathway by E3 ligases and deubiquitinases
